# Amifostine Drug Metabolism Action Pathway (PW145231)

Organism: Homo sapiens
Category: Drug Action

## Compounds and other labels in the diagram
Amifostine